Reaction: 3 PMF [side 1] + thiamine triphosphate [side 1] + 3 H2O [side 2] = 3 PMF [side 2] + thiamine triphosphate [side 2] + 3 H2O [side 1]
Mass and charge balanced. Transport between compartments.
Compounds:
- PMF (MNXM01; mnx:PMF), H, charge 1, SMILES [H+]
- thiamine triphosphate (MNXM1341; chebi:58938), C12H16N4O10P3S, charge -3, SMILES CC1=NC(N)=C(C[N+]2=CSC(CCOP(=O)([O-])OP(=O)([O-])OP(=O)([O-])[O-])=C2C)C=N1
- H2O (WATER; mnx:WATER), H2O, charge 0, SMILES [H]O[H]

The same reaction in each source database:
- BiGG: 3 Hydroxide ion HO [cytosol] + Thiamin triphosphate C12H16N4O10P3S [extracellular] = Thiamin triphosphate C12H16N4O10P3S [cytosol] + 3 Hydroxide ion HO [extracellular]

Names: Thiamine triphosphate transport in via anion antiport

Source identifiers: BiGG THMTPt
MetaNetX MNXR152146
